amosulalol
Canis lupus familiaris, Comparative Toxicogenomics Database, MeSH C032473

Interactions in context:
- amosulalol binds to and results in decreased activity of ADRB1 protein (PMID 6129981)
- amosulalol binds to and results in decreased activity of ADRB2 protein (PMID 6129981)

Effects on cell and tissue processes:
- amosulalol inhibits the reaction [Phenylephrine results in increased regulation of blood pressure], in Cardiovascular System (PMID 6129981)
- amosulalol results in decreased regulation of blood pressure, in Cardiovascular System (PMID 6129981)
- amosulalol inhibits the reaction [Isoproterenol results in increased regulation of heart rate], in Heart (PMID 6129981)
- amosulalol results in decreased regulation of heart rate, in Heart (PMID 6129981)
- amosulalol results in increased vasodilation, in Heart, Myocardium, Coronary Vessels (PMID 6129981)
